Kinetic measurements of one enzymatic reaction
Arabidopsis thaliana: branched-chain-amino-acid transaminase (EC 2.6.1.42), BCAT3 (Q9M401). Source: Arabidopsis branched-chain aminotransferase 3 functions in both amino acid and glucosinolate biosynthesis (PMID 18162591).
  reverse direction; cofactor Pyridoxal phosphate; rate law Michaelis-Menten; recombinant; pH 8.3, 33 °C; Vmax 0.0002464 ± 5.812e-06 mol s^-1 g^-1, Km(alpha-Ketovaline) 0.001383 ± 0.0001004 M, concentration(L-Glutamate) 0.3 M, concentration(Pyridoxal phosphate) 0.0001 M, concentration(alpha-Ketovaline) 0 to 0.015 M
Bacillus anthracis: branched-chain-amino-acid transaminase (EC 2.6.1.42), ilvE1 (Q81JD6). Source: Methionine regeneration and aminotransferases in Bacillus subtilis, Bacillus cereus, and Bacillus anthracis (PMID 12670965).
  forward direction; cofactor Pyridoxal phosphate; recombinant; pH 7.4, 37 °C; Vmax 5.667e-06 ± 6.667e-07 mol s^-1 g^-1, concentration(2-Oxoglutarate) 0.01 M, concentration(L-Valine) 0.0001 to 0.01 M, concentration(Pyridoxal phosphate) 5e-05 M, Km(L-Valine) 0.00071 ± 0.00033 M
Bacillus cereus: branched-chain-amino-acid transaminase (EC 2.6.1.42), ilvE (Q84CY6). Source: Methionine regeneration and aminotransferases in Bacillus subtilis, Bacillus cereus, and Bacillus anthracis (PMID 12670965).
  forward direction; cofactor Pyridoxal phosphate; recombinant; pH 7.4, 37 °C; Vmax 1.233e-05 ± 1.667e-06 mol s^-1 g^-1, concentration(2-Oxoglutarate) 0.01 M, concentration(Pyridoxal phosphate) 5e-05 M, concentration(L-Valine) 0.0001 to 0.01 M, Km(L-Valine) 0.00091 ± 0.00045 M
Bacillus subtilis: branched-chain-amino-acid transaminase (EC 2.6.1.42), ilvE (O31461). Source: Methionine regeneration and aminotransferases in Bacillus subtilis, Bacillus cereus, and Bacillus anthracis (PMID 12670965).
  forward direction; cofactor Pyridoxal phosphate; recombinant; pH 7.4, 37 °C; concentration(2-Oxoglutarate) 0.01 M, concentration(Pyridoxal phosphate) 5e-05 M, Vmax 0.0002322 ± 4.833e-06 mol s^-1 g^-1, Km(L-Valine) 0.00282 ± 0.00155 M, concentration(L-Valine) 0.0001 to 0.01 M
Bacillus subtilis: branched-chain-amino-acid transaminase (EC 2.6.1.42), ilvK (P39576). Source: Methionine regeneration and aminotransferases in Bacillus subtilis, Bacillus cereus, and Bacillus anthracis (PMID 12670965).
  forward direction; cofactor Pyridoxal phosphate; recombinant; pH 7.4, 37 °C; concentration(Pyridoxal phosphate) 5e-05 M, Vmax 8.333e-07 ± 1.667e-07 mol s^-1 g^-1, Km(L-Valine) 0.00334 ± 0.00122 M, concentration(2-Oxoglutarate) 0.01 M, concentration(L-Valine) 0.0001 to 0.01 M
Homo sapiens: branched-chain-amino-acid transaminase (EC 2.6.1.42), BCAT2 (O15382). Source: Roles for cysteine residues in the regulatory CXXC motif of human mitochondrial branched chain aminotransferase enzyme (PMID 15182179).
  reverse direction; recombinant; pH 7.8, 37 °C; kcat 139 ± 1 s^-1, concentration(L-Glutamate) 0 to 0.04 M, Km(L-Glutamate) 0.012 M, concentration(alpha-Ketovaline) 0.002 M
  reverse direction
Methanococcus aeolicus: branched-chain-amino-acid transaminase (EC 2.6.1.42), ilvE (A6UWA0). Source: Characterization of amino acid aminotransferases of Methanococcus aeolicus (PMID 1729242).
  forward direction; pH 7.5, 37 °C; concentration(L-Valine) 0.0002 to 0.005 M, concentration(2-Oxoglutarate) 0.0005 to 0.005 M, Vmax 1.833e-05 katal g^-1, Km(L-Valine) 0.0028 M
  forward direction; pH 7.5, 37 °C; concentration(2-Oxoglutarate) 0.0001 to 0.001 M, Vmax 2.667e-05 katal g^-1, concentration(L-Valine) 0.002 to 0.01 M, Km(2-Oxoglutarate) 0.0003 M
  forward direction; rate law Competitive inhibition; pH 7.5, 37 °C; Ki(2-Oxoglutarate) 0.0019 M, concentration(2-Oxoglutarate) 0 to 0.01 M
Rattus norvegicus: branched-chain-amino-acid transaminase (EC 2.6.1.42), Bcat2 (O35854). Source: Branched chain aminotransferase isoenzymes. Purification and characterization of the rat brain isoenzyme (PMID 8381418).
  forward direction; tissue heart; activated by 1,4-Dithiothreitol; cofactor Pyridoxal phosphate; rate law Ping Pong Bi Bi; pH 7.8, 37 °C; Km(L-Valine) 0.00491 ± 0.00067 M, concentration(Pyridoxal phosphate) 5e-05 M, Vmax 0.00205 ± 0.0002 mol s^-1 g^-1, Km(2-Oxoglutarate) 0.0015 ± 0.00018 M, concentration(1,4-Dithiothreitol) 0.005 M
Rattus norvegicus: branched-chain-amino-acid transaminase (EC 2.6.1.42), Bcat1 (P54690). Source: Branched chain aminotransferase isoenzymes. Purification and characterization of the rat brain isoenzyme (PMID 8381418).
  forward direction; tissue brain; activated by 1,4-Dithiothreitol; cofactor Pyridoxal phosphate; rate law Ping Pong Bi Bi; pH 7.8, 37 °C; concentration(1,4-Dithiothreitol) 0.005 M, Km(2-Oxoglutarate) 0.00126 ± 0.00014 M, Km(L-Valine) 0.00473 ± 0.00057 M, concentration(Pyridoxal phosphate) 5e-05 M, Vmax 0.001093 ± 9.167e-05 mol s^-1 g^-1

Reaction: L-Valine + 2-Oxoglutarate <-> L-Glutamate + alpha-Ketovaline (SABIO-RK)